Olfr1093 (MGI:MGI:3030927)
GO-CAM causal activity model. Organism: Mus musculus.

Annotated activities:
- Or5t5 acts causally upstream of or within G protein-coupled receptor signaling pathway [PMID 14611657]
- Or5t5 acts causally upstream of or within sensory perception of smell [PMID 14611657]
- Or5t5 has olfactory receptor activity [PMID 14611657]
Other statements:
- Or5t5 (located in membrane) [PMID 14611657]